Drug: Avadomide (USAN/INN)
KEGG drug D11132

## Properties
Formula: C14H14N4O3
Exact mass: 286.1066
Mol weight: 286.29

## Efficacy
Antineoplastic, Immunomodulator

## Class
Antineoplastic
DG03350  Thalidomide derivative

## Classification
Drug groups > Antineoplastic > DG03350  Thalidomide derivative > DG02921  Avadomide

## Comment
Treatment of solid and hematologic tumors
Chemical structure group: DG02921

## Cross-references
CAS: 1015474-32-4
PubChem: 376219056
